Organism: Caenorhabditis elegans

Components:
lgg-3 (Ubiquitin-like protein atg-12, UniProt Q10931)
atg-5 (Autophagy-related protein 5, UniProt Q3V5I7)

Evidence: biological system reconstruction evidence based on inference from background scientific knowledge used in manual assertion (ECO:0005547)

Complex: ATG12-ATG5 complex
Complex Portal accession: CPX-3864
Also called: atg-5-atg-12 complex

Essential for autophagy during nutrient deprivation, a catabolic process that sequesters undesired cellular material into autophagosomes for delivery to lysosomes for degradation. Contributes to nutrition homeostasis and damage control in eukaryotic cells. Acts as an E3-like ligase dependent on ATP and two enzymes, atg-7 (G5EBK4) as an E1-like activating enzyme and atg-10 (Q18991) as an E2-like conjugating enzyme. Required for lipidation of lgg-1 (Q09490), for example by phosphatidylethanolamine, and associates to the vesicle membranes once bound to atg-16.1 (Q19124) in the atg-5-atg-12-atg-16.1 complex (CPX-3865), atg-16.2 (Q09406) in the atg-5-atg-12-atg-16.2 complex (CPX-3866), and atg-16.1/atg-16.2 in the complex atg-5-atg-12-atg-16.1-atg-16.2 complex (CPX-3863).

Gene Ontology: Atg8 ligase activity (GO:0019776); macroautophagy (GO:0016236); transferase complex (GO:1990234); autophagosome assembly (GO:0000045); cytosol (GO:0005829)